Reaction: (S)-4-Hydroxymandelate + Acceptor <-> Reduced acceptor + 4-Hydroxyphenylglyoxylate (SABIO-RK)